References for The Inward Rectifier K+ Channel (IRK-C) Family (TC 1.A.2)

Aguilar-Bryan, L., J.P. Clement IV, G. Gonzalez, K. Kunjilwar, A. Babenko, and J. Bryan. (1998). Toward understanding the assembly and structure of KATP channels. Physiol. Rev. 78: 227-245.
Alvin, Z.V., R.M. Millis, W. Hajj-Mousssa, and G.E. Haddad. (2011). ATP-Sensitive Potassium Channel Currents in Eccentrically Hypertrophied Cardiac Myocytes of Volume-Overloaded Rats. Int J. Cell Biol. 2011: 838951.
Amani, R., C.G. Borcik, N.H. Khan, D.B. Versteeg, M. Yekefallah, H.Q. Do, H.R. Coats, and B.J. Wylie. (2020). Conformational changes upon gating of KirBac1.1 into an open-activated state revealed by solid-state NMR and functional assays. Proc. Natl. Acad. Sci. USA 117: 2938-2947.
Aréchiga-Figueroa, I.A., L.G. Marmolejo-Murillo, M. Cui, M. Delgado-Ramírez, M.A.G. van der Heyden, J.A. Sánchez-Chapula, and A.A. Rodríguez-Menchaca. (2017). High-potency block of Kir4.1 channels by pentamidine: Molecular basis. Eur J Pharmacol 815: 56-63.
Ashen, M.D., B. O’Rourke, K.A. Kluge, D.C. Johns, and G.F. Tomaselli. (1995). Inward rectifier K+ channel from human heart and brain: cloning and stable expression in a human cell line. Am. J. Physiol. 268: H506-H511.
Babenko, A.P., G. Gonzalez, and J. Bryan. (1999). Two regions of sulfonylurea receptor specify the spontaneous bursting and ATP inhibition of KATP channel isoforms. J. Biol. Chem. 274: 11587-11592.
Barbera, N., S.T. Granados, C.G. Vanoye, T.V. Abramova, D. Kulbak, S.J. Ahn, A.L. George, Jr, B.S. Akpa, and I. Levitan. (2022). Cholesterol-induced suppression of Kir2 channels is mediated by decoupling at the inter-subunit interfaces. iScience 25: 104329.
Bendahhou, S., M.R. Donaldson, N.M. Plaster, M. Tristani-Firouzi, Y.-H. Fu, and L.J. Ptácek. (2003). Defective potassium channel Kir2.1 trafficking underlies Andersen-Tawil Syndrome. J. Biol. Chem. 278: 51779-51785.
Bensassi F., Gallerne C., Sharaf El Dein O., Hajlaoui MR., Bacha H. and Lemaire C. (2012). Cell death induced by the Alternaria mycotoxin Alternariol. Toxicol In Vitro. 26(6):915-23.
Beverley, K.M., N. Barbera, and I. Levitan. (2024). Dual pattern of cholesterol-induced decoupling of residue-residue interactions of Kir2.2. J Struct Biol 216: 108091.
Beverley, K.M., P.K. Shahi, M. Kabra, Q. Zhao, J. Heyrman, J. Steffen, and B.R. Pattnaik. (2022). Kir7.1 disease mutant T153I within the inner pore affects K+ conduction. Am. J. Physiol. Cell Physiol. [Epub: Ahead of Print]
Black, K.A., S. He, R. Jin, D.M. Miller, J.R. Bolla, O.B. Clarke, P. Johnson, M. Windley, C.J. Burns, A.P. Hill, D. Laver, C.V. Robinson, B.J. Smith, and J.M. Gulbis. (2020). A constricted opening in Kir channels does not impede potassium conduction. Nat Commun 11: 3024.
Boim, M.A., K. Ho, M.E. Shuck, M.J. Bienkowski, J.H. Block, J.L. Slightom, Y. Yang, B.M. Brenner, and S.C. Hebert. (1995). ROMK inwardly rectifying ATP-sensitive K+ channel. II. Cloning and distribution of alternative forms. Am. J. Physiol. 268: F1132-1140.
Bonfanti DH., Alcazar LP., Arakaki PA., Martins LT., Agustini BC., de Moraes Rego FG. and Frigeri HR. (2015). ATP-dependent potassium channels and type 2 diabetes mellitus. Clin Biochem. 48(7-8):476-82.
Borcik, C.G., D.B. Versteeg, R. Amani, M. Yekefallah, N.H. Khan, and B.J. Wylie. (2020). The Lipid Activation Mechanism of a Transmembrane Potassium Channel. J. Am. Chem. Soc. [Epub: Ahead of Print]
Bossu, J.L., L. Wioland, F. Doussau, P. Isope, M.R. Popoff, and B. Poulain. (2020). Epsilon Toxin from Causes Inhibition of Potassium inward Rectifier (Kir) Channels in Oligodendrocytes. Toxins (Basel) 12:.
Bukiya, A.N., S. Durdagi, S. Noskov, and A. Rosenhouse-Dantsker. (2017). Cholesterol Up-regulates Neuron.al G Protein-Gated Inwardly Rectifying Potassium (GIRK) Channel Activity in the Hippocampus. J. Biol. Chem. [Epub: Ahead of Print]
Bushman, J.D., Q. Zhou, and S.L. Shyng. (2013). A Kir6.2 Pore Mutation Causes Inactivation of ATP-Sensitive Potassium Channels by Disrupting PIP2-Dependent Gating. PLoS One 8: e63733.
Caballero, R., P. Dolz-Gaitón, R. Gómez, I. Amorós, A. Barana, M. González de la Fuente, L. Osuna, J. Duarte, A. López-Izquierdo, I. Moraleda, E. Gálvez, J.A. Sánchez-Chapula, J. Tamargo, and E. Delpón. (2010). Flecainide increases Kir2.1 currents by interacting with cysteine 311, decreasing the polyamine-induced rectification. Proc. Natl. Acad. Sci. USA 107: 15631-15636.
Chang, Y.Y., B.C. Lee, Z.W. Chen, C.H. Tsai, C.C. Chang, C.W. Liao, C.T. Pan, K.Y. Peng, C.H. Chou, C.C. Lu, V.C. Wu, C.S. Hung, Y.H. Lin, and. (2023). Cardiovascular and metabolic characters of somatic mutations in primary aldosteronism. Front Endocrinol (Lausanne) 14: 1061704.
Chen, I.S., M. Tateyama, Y. Fukata, M. Uesugi, and Y. Kubo. (2017). Ivermectin activates GIRK channels in a PIP -dependent, G -independent manner and an amino acid residue at the slide helix governs the activation. J. Physiol. 595: 5895-5912.
Cheng, W.W., D. Enkvetchakul, and C.G. Nichols. (2009). KirBac1.1: it's an inward rectifying potassium channel. J Gen Physiol 133: 295-305.
Choi, S.B., J.U. Kim, H. Joo, and C.K. Min. (2010). Identification and characterization of a novel bacterial ATP-sensitive K+ channel. J Microbiol 48: 325-330.
Clement, J.P., IV, K. Kunjilwar, G. Gonzalez, M. Schwanstecher, U. Panten, L. Aguilar-Bryan, and J. Bryan. (1997). Association and stoichiometry of KATP channel subunits. Neuron 18: 827-838.
Coulson, E.J., L.M. May, S.L. Osborne, K. Reid, C.K. Underwood, F.A. Meunier, P.F. Bartlett, and P. Sah. (2008). p75 neurotrophin receptor mediates neuronal cell death by activating GIRK channels through phosphatidylinositol 4,5-bisphosphate. J. Neurosci. 28: 315-324.
Country, M.W. and M.G. Jonz. (2021). Mitochondrial KATP channels stabilize intracellular Ca2+ during hypoxia in retinal horizontal cells of goldfish (Carassius auratus). J Exp Biol 224:.
Cui, M., K. Xu, K.D. Gada, B. Shalomov, M. Ban, G.C. Eptaminitaki, T. Kawano, L.D. Plant, N. Dascal, and D.E. Logothetis. (2022). A novel small-molecule selective activator of homomeric GIRK4 channels. J. Biol. Chem. 298: 102009.
Dahlmann, A., M. Li, Z. Gao, D. McGarrigle, H. Sackin, and L.G. Palmer. (2004). Regulation of Kir channels by intracellular pH and extracellular K+: mechanisms of coupling. J Gen Physiol 123: 441-454.
Davis, M.J., J.A. Castorena-Gonzalez, H.J. Kim, M. Li, M. Remedi, and C.G. Nichols. (2023). Lymphatic contractile dysfunction in mouse models of Cantú Syndrome with K channel gain-of-function. Function (Oxf) 4: zqad017.
Doupnik, C.A. (2008). GPCR-Kir channel signaling complexes: defining rules of engagement. J Recept Signal Transduct Res 28: 83-91.
Driggers, C.M., Y.Y. Kuo, P. Zhu, A. ElSheikh, and S.L. Shyng. (2023). Structure of an open K channel reveals tandem PIP binding sites mediating the Kir6.2 and SUR1 regulatory interface. bioRxiv.
Driggers, C.M., Y.Y. Kuo, P. Zhu, A. ElSheikh, and S.L. Shyng. (2024). Structure of an open K channel reveals tandem PIP binding sites mediating the Kir6.2 and SUR1 regulatory interface. Nat Commun 15: 2502.
Du, Y., T. Wang, J. Guo, W. Li, T. Yang, M. Szendrey, and S. Zhang. (2021). Kv1.5 channels are regulated by PKC-mediated endocytic degradation. J. Biol. Chem. 100514. [Epub: Ahead of Print]
Duan, X.P., X.X. Meng, Y. Xiao, C.B. Zhang, R. Gu, D.H. Lin, and W.H. Wang. (2025). Kir4.1/Kir5.1 of distal convoluted tubule is required for short-term angiotensin-II-induced stimulation of Na-Cl cotransporter. Am. J. Physiol. Renal Physiol 328: F775-F786.
Enkvetchakul, D., J. Bhattacharyya, I. Jeliazkova, D.K. Groesbeck, C.A. Cukras, and C.G. Nichols. (2004). Functional characterization of a prokaryotic Kir channel. J. Biol. Chem. 279: 47076-47080.
Epshtein, Y., A.P. Chopra, A. Rosenhouse-Dantsker, G.B. Kowalsky, D.E. Logothetis, and I. Levitan. (2009). Identification of a C-terminus domain critical for the sensitivity of Kir2.1 to cholesterol. Proc. Natl. Acad. Sci. USA 106: 8055-8060.
Fagnen, C., L. Bannwarth, I. Oubella, D. Zuniga, A. Haouz, E. Forest, R. Scala, S. Bendahhou, R. De Zorzi, D. Perahia, and C. Vénien-Bryan. (2021). Integrative Study of the Structural and Dynamical Properties of a KirBac3.1 Mutant: Functional Implication of a Highly Conserved Tryptophan in the Transmembrane Domain. Int J Mol Sci 23:.
Fernandes, C.A.H., D. Zuniga, C. Fagnen, V. Kugler, R. Scala, G. Péhau-Arnaudet, R. Wagner, D. Perahia, S. Bendahhou, and C. Vénien-Bryan. (2022). Cryo-electron microscopy unveils unique structural features of the human Kir2.1 channel. Sci Adv 8: eabq8489.
Fernandes, M.A., M.S. Santos, A.J. Moreno, G. Duburs, C.R. Oliveira, and J.A. Vicente. (2004). Glibenclamide interferes with mitochondrial bioenergetics by inducing changes on membrane ion permeability. J Biochem Mol Toxicol 18: 162-169.
Ferreira, G., A. Santander, R. Cardozo, L. Chavarría, L. Domínguez, N. Mujica, M. Benítez, S. Sastre, L. Sobrevia, and G.L. Nicolson. (2023). Nutrigenomics of inward rectifier potassium channels. Biochim. Biophys. Acta. Mol Basis Dis 1869: 166803. [Epub: Ahead of Print]
Flagg, T.P., F. Charpentier, J. Manning-Fox, M.S. Remedi, D. Enkvetchakul, A. Lopatin, J. Koster, and C. Nichols. (2004). Remodeling of excitation-contraction coupling in transgenic mice expressing ATP-insensitive sarcolemmal KATP channels. Am. J. Physiol. Heart Circ Physiol 286: H1361-1369.
Fodstad, H., H. Swan, M. Auberson, I. Gautschi, J. Loffing, L. Schild, and K. Kontula. (2004). Loss-of-function mutations of the K+ channel gene KCNJ2 constitute a rare cause of long QT syndrome. J Mol. Cell Cardiol 37: 593-602.
Fürst, O., C.G. Nichols, G. Lamoureux, and N. D''Avanzo. (2014). Identification of a cholesterol-binding pocket in inward rectifier K+ (Kir) channels. Biophys. J. 107: 2786-2796.
Gao, J., J. Wang, Y. Han, Q. Deng, X. Wang, W. Cai, and Y. Chen. (2022). [Clinical characteristics and genetic analysis of an ethnic Han Chinese child with Keppen-Lubinsky syndrome due to a de novo KCNJ6 mutation]. Zhonghua Yi Xue Yi Chuan Xue Za Zhi 39: 35-38.
Garcia ML., Priest BT., Alonso-Galicia M., Zhou X., Felix JP., Brochu RM., Bailey T., Thomas-Fowlkes B., Liu J., Swensen A., Pai LY., Xiao J., Hernandez M., Hoagland K., Owens K., Tang H., de Jesus RK., Roy S., Kaczorowski GJ. and Pasternak A. (2014). Pharmacologic inhibition of the renal outer medullary potassium channel causes diuresis and natriuresis in the absence of kaliuresis. J Pharmacol Exp Ther. 348(1):153-64.
Gazgalis, D., L. Cantwell, Y. Xu, G.A. Thakur, M. Cui, F. Guarnieri, and D.E. Logothetis. (2022). Use of a Molecular Switch Probe to Activate or Inhibit GIRK1 Heteromers In Silico Reveals a Novel Gating Mechanism. Int J Mol Sci 23:.
Geier, B., B. Roy, and L.T. Reiter. (2025). Small molecule ion channel agonist/antagonist screen reveals seizure suppression via glial Irk2 activation in a Drosophila model of Dup15q syndrome. Neurobiol Dis 208: 106882.
Glaaser, I.W. and P.A. Slesinger. (2015). Structural Insights into GIRK Channel Function. Int Rev Neurobiol 123: 117-160.
Hager, N.A., C.K. McAtee, M.A. Lesko, and A.F. O''Donnell. (2021). Inwardly Rectifying Potassium Channel Kir2.1 and its "Kir-ious" Regulation by Protein Trafficking and Roles in Development and Disease. Front Cell Dev Biol 9: 796136.
Haider, S., A.I. Tarasov, T.J. Craig, M.S. Sansom, and F.M. Ashcroft. (2007). Identification of the PIP2-binding site on Kir6.2 by molecular modelling and functional analysis. EMBO. J. 26: 3749-3759.
Hansen, S.B., X. Tao, and R. MacKinnon. (2011). Structural basis of PIP2 activation of the classical inward rectifier K+ channel Kir2.2. Nature 477: 495-498.
Hernandez, C.C., L.E. Gimenez, N.S. Dahir, A. Peisley, and R.D. Cone. (2023). The unique structural characteristics of the Kir 7.1 inward rectifier potassium channel: A novel player in energy homeostasis control. Am. J. Physiol. Cell Physiol. [Epub: Ahead of Print]
Hill, C.E., M.M. Briggs, J. Liu, and L. Magtanong. (2002). Cloning, expression, and localization of a rat hepatocyte inwardly rectifying potassium channel. Am. J. Physiol. Gastrointest. Liver Physiol. 282: G233-G240.
Hille, B. (1992). Ionic Channels of Excitable Membranes, 2nd ed. Sinaur Associates, Inc., Sunderland, MA.
Ho, I.H.M. and R.D. Murrell-Lagnado. (1999). Molecular determinants for sodium-dependent activation of G protein-gated K+ channels. J. Biol. Chem. 274: 8639-8648.
Huang, C.W. and C.C. Kuo. (2016). A synergistic blocking effect of Mg2+ and spermine on the inward rectifier K+ (Kir2.1) channel pore. Sci Rep 6: 21493.
Huang, X., X. Fu, J. Wu, X. Cheng, X. Hong, Z. Li, L. Zheng, Q. Liu, S. Chen, B. Tang, Y. Zhao, X. Liu, X. Li, X. Liu, Z. Zhou, L. Wu, K. Fang, P. Zhong, M. Zhang, X. Luan, W. Tian, X. Tong, and L. Cao. (2024). Heterozygous KCNJ10 Variants Affecting Kir4.1 Channel Cause Paroxysmal Kinesigenic Dyskinesia. Mov Disord 39: 2199-2210.
Inanobe, A., A. Nakagawa, and Y. Kurachi. (2011). Interactions of cations with the cytoplasmic pores of inward rectifier K+ channels in the closed state. J. Biol. Chem. 286: 41801-41811.
Ishihara, K., T. Yamamoto, and Y. Kubo. (2009). Heteromeric assembly of inward rectifier channel subunit Kir2.1 with Kir3.1 and with Kir3.4. Biochem. Biophys. Res. Commun. 380: 832-837.
Jaroslawski, S., B. Zadek, F. Ashcroft, C. Venien-Bryan, and S. Scheuring. (2007). Direct visualization of KirBac3.1 potassium channel gating by atomic force microscopy. J. Mol. Biol. 374(2):500-505.
Jaudon, F., M. Albini, S. Ferroni, F. Benfenati, and F. Cesca. (2021). A developmental stage- and Kidins220-dependent switch in astrocyte responsiveness to brain-derived neurotrophic factor. J Cell Sci. [Epub: Ahead of Print]
Jesus, R.L.C., I.L.P. Silva, F.A. Araújo, R.A. Moraes, L.B. Silva, D.S. Brito, G.B.C. Lima, Q.L. Alves, and D.F. Silva. (2022). 7-Hydroxycoumarin Induces Vasorelaxation in Animals with Essential Hypertension: Focus on Potassium Channels and Intracellular Ca Mobilization. Molecules 27:.
Kitamura, S., N. Murao, S. Yokota, M. Shimizu, T. Ono, Y. Seino, A. Suzuki, Y. Maejima, and K. Shimomura. (2023). Effect of fenofibrate and selective PPARα modulator (SPPARMα), pemafibrate on KATP channel activity and insulin secretion. BMC Res Notes 16: 202.
Krajewska, M., M. Możajew, S. Filipek, and P. Koprowski. (2024). Interaction of ROMK2 channel with lipid kinases DGKE and AGK: Potential channel activation by localized anionic lipid synthesis. Biochim. Biophys. Acta. Mol. Cell Biol. Lipids 1869: 159443.
Kuo, A., J.M. Gulbis, J.F. Antcliff, T. Rahman, E.D. Lowe, J. Zimmer, J. Cuthbertson, F.M. Ashcroft, T. Ezaki, and D.A. Doyle. (2003). Crystal structure of the potassium channel KirBac1.1 in the closed state. Science 300: 1922-1926.
Kurata, H.T., M. Rapedius, M.J. Kleinman, T. Baukrowitz, and C.G. Nichols. (2010). Voltage-dependent gating in a "voltage sensor-less" ion channel. PLoS Biol 8: e1000315.
Kuß, J., B. Stallmeyer, M. Goldstein, S. Rinné, C. Pees, S. Zumhagen, G. Seebohm, N. Decher, L. Pott, M.C. Kienitz, and E. Schulze-Bahr. (2019). Familial Sinus Node Disease Caused by a Gain of GIRK (G-Protein Activated Inwardly Rectifying K Channel) Channel Function. Circ Genom Precis Med 12: e002238.
Leal-Pinto, E., Y. Gómez-Llorente, S. Sundaram, Q.Y. Tang, T. Ivanova-Nikolova, R. Mahajan, L. Baki, Z. Zhang, J. Chavez, I. Ubarretxena-Belandia, and D.E. Logothetis. (2010). Gating of a G protein-sensitive mammalian Kir3.1 prokaryotic Kir channel chimera in planar lipid bilayers. J. Biol. Chem. 285: 39790-39800.
Lee, A.G. (2020). Interfacial Binding Sites for Cholesterol on Kir, Kv, K, and Related Potassium Channels. Biophys. J. [Epub: Ahead of Print]
Li, C. and Y. Yang. (2023). Advancements in the study of inward rectifying potassium channels on vascular cells. Channels (Austin) 17: 2237303.
Li, D., T. Jin, D. Gazgalis, M. Cui, and D.E. Logothetis. (2019). On the mechanism of the GIRK2 channel gating by phosphatidylinositol bisphosphate (PIP2), sodium, and the Gβγ dimer. J. Biol. Chem. [Epub: Ahead of Print]
Li, J., C.F. Kline, T.J. Hund, M.E. Anderson, and P.J. Mohler. (2010). Ankyrin-B regulates Kir6.2 membrane expression and function in heart. J. Biol. Chem. 285: 28723-28730.
Li, J., Y. Li, Y. Liu, H. Yu, N. Xu, D. Huang, Y. Xue, S. Li, H. Chen, J. Liu, Q. Li, Y. Zhao, R. Zhang, H. Xue, Y. Sun, M. Li, P. Li, M. Liu, Z. Zhang, X. Li, W. Du, N. Wang, and B. Yang. (2021). Fibroblast Growth Factor 21 Ameliorates Na1.5 and Kir2.1 Channel Dysregulation in Human AC16 Cardiomyocytes. Front Pharmacol 12: 715466.
Lin, Y.W., J.D. Bushman, F.F. Yan, S. Haidar, C. Macmullen, A. Ganguly, C.A. Stanley, and S.L. Shyng. (2008). Destabilization of ATP-sensitive potassium channel activity by novel KCNJ11 mutations identified in congenital hyperinsulinism. J. Biol. Chem. 283: 9146-9156.
Lyu, C., G.W. Lyu, J. Mulder, A. Martinez, and T.S. Shi. (2020). G Protein-Gated Inwardly Rectifying Potassium Channel Subunit 3 is Upregulated in Rat DRGs and Spinal Cord After Peripheral Nerve Injury. J Pain Res 13: 419-429.
Ma, D., X.D. Tang, T.B. Rogers, and P.A. Welling. (2007). An Andersen-Tawil syndrome mutation in Kir2.1 (V302M) alters the G-loop cytoplasmic K+ conduction pathway. J. Biol. Chem. 282: 5781-5789.
Makary, S.M., T.W. Claydon, K.M. Dibb, and M.R. Boyett. (2006). Base of pore loop is important for rectification, activation, permeation, and block of Kir3.1/Kir3.4. Biophys. J. 90: 4018-4034.
Maksaev, G., M. Bründl-Jirout, A. Stary-Weinzinger, E.M. Zangerl-Plessl, S. Lee, and C. Nichols. (2023). Subunit gating resulting from individual protonation events in Kir2 channels. Res Sq.
Maksaev, G., M. Bründl-Jirout, A. Stary-Weinzinger, E.M. Zangerl-Plessl, S.J. Lee, and C.G. Nichols. (2023). Subunit gating resulting from individual protonation events in Kir2 channels. Nat Commun 14: 4538.
Marmolejo-Murillo, L.G., I.A. Aréchiga-Figueroa, E.G. Moreno-Galindo, R.A. Navarro-Polanco, A.A. Rodríguez-Menchaca, M. Cui, J.A. Sánchez-Chapula, and T. Ferrer. (2017). Chloroquine blocks the Kir4.1 channels by an open-pore blocking mechanism. Eur J Pharmacol 800: 40-47.
Martin, G.M., B. Kandasamy, F. DiMaio, C. Yoshioka, and S.L. Shyng. (2017). Anti-diabetic drug binding site in a mammalian K channel revealed by Cryo-EM. Elife 6:.
Martin, G.M., C. Yoshioka, E.A. Rex, J.F. Fay, Q. Xie, M.R. Whorton, J.Z. Chen, and S.L. Shyng. (2017). Cryo-EM structure of the ATP-sensitive potassium channel illuminates mechanisms of assembly and gating. Elife 6:. [Epub: Ahead of Print]
Matamoros, M. and C.G. Nichols. (2021). Pore-forming transmembrane domains control ion selectivity and selectivity filter conformation in the KirBac1.1 potassium channel. J Gen Physiol 153:.
Mathiharan, Y.K., I.W. Glaaser, Y. Zhao, M.J. Robertson, G. Skiniotis, and P.A. Slesinger. (2021). Structural insights into GIRK2 channel modulation by cholesterol and PIP. Cell Rep 36: 109619.
Meng, X.Y., H.X. Zhang, D.E. Logothetis, and M. Cui. (2012). The molecular mechanism by which PIP(2) opens the intracellular G-loop gate of a Kir3.1 channel. Biophys. J. 102: 2049-2059.
Meng, X.Y., S. Liu, M. Cui, R. Zhou, and D.E. Logothetis. (2016). The Molecular Mechanism of Opening the Helix Bundle Crossing (HBC) Gate of a Kir Channel. Sci Rep 6: 29399.
Minor, D.L., Jr., S.J. Masseling, Y.N. Jan, and L.Y. Jan. (1999). Transmembrane structure of an inwardly rectifying potassium channel. Cell 96: 879-891.
Moon, D.O. (2024). Exploring the Role of Surface and Mitochondrial ATP-Sensitive Potassium Channels in Cancer: From Cellular Functions to Therapeutic Potentials. Int J Mol Sci 25:.
Morin, M., A.L. Forst, P. Pérez-Torre, A. Jiménez-Escrig, V. Barca-Tierno, E. García-Galloway, R. Warth, J.L. Lopez-Sendón Moreno, and M.A. Moreno-Pelayo. (2020). Novel mutations in the KCNJ10 gene associated to a distinctive ataxia, sensorineural hearing loss and spasticity clinical phenotype. Neurogenetics. [Epub: Ahead of Print]
Ortiz, D. and J. Bryan. (2015). Neonatal Diabetes and Congenital Hyperinsulinism Caused by Mutations in ABCC8/SUR1 are Associated with Altered and Opposite Affinities for ATP and ADP. Front Endocrinol (Lausanne) 6: 48.
Partridge, C.J., D.J. Beech, and A. Sivaprasadarao. (2001). Identification and pharmacological correction of a membrane trafficking defect associated with a mutation in the sulfonylurea receptor causing familial hyperinsulinism. J. Biol. Chem. 276: 35947-35952.
Payne, J.E., A.V. Dubois, R.J. Ingram, S. Weldon, C.C. Taggart, J.S. Elborn, and M.M. Tunney. (2017). Activity of innate antimicrobial peptides and ivacaftor against clinical cystic fibrosis respiratory pathogens. Int J Antimicrob Agents 50: 427-435.
Pegan, S., C. Arrabit, W. Zhou, W. Kwiatkowski, A. Collins, P.A. Slesinger, and S. Choe. (2005). Cytoplasmic domain structures of Kir2.1 and Kir3.1 show sites for modulating gating and rectification. Nat Neurosci 8: 279-287.
Pratt, E.B. and S.L. Shyng. (2011). ATP activates ATP-sensitive potassium channels composed of mutant sulfonylurea receptor 1 and Kir6.2 with diminished PIP2 sensitivity. Channels (Austin) 5: 314-319.
Principalli, M.A., J.P. Dupuis, C.J. Moreau, M. Vivaudou, and J. Revilloud. (2015). Kir6.2 activation by sulfonylurea receptors: a different mechanism of action for SUR1 and SUR2A subunits via the same residues. Physiol Rep 3:.
Rajabian, A., F. Rajabian, F. Babaei, M. Mirzababaei, M. Nassiri-Asl, and H. Hosseinzadeh. (2022). Interaction of Medicinal Plants and Their Active Constituents With Potassium Ion Channels: A Systematic Review. Front Pharmacol 13: 831963.
Rapedius, M., S. Haider, K.F. Browne, L. Shang, M.S. Sansom, T. Baukrowitz, and S.J. Tucker. (2006). Structural and functional analysis of the putative pH sensor in the Kir1.1 (ROMK) potassium channel. EMBO Rep 7: 611-616.
Raphemot, R., T.Y. Estévez-Lao, M.F. Rouhier, P.M. Piermarini, J.S. Denton, and J.F. Hillyer. (2014). Molecular and functional characterization of Anopheles gambiae inward rectifier potassium (Kir1) channels: a novel role in egg production. Insect Biochem Mol Biol 51: 10-19.
Remedi, M.S., J.B. Friedman, and C.G. Nichols. (2017). Diabetes induced by gain-of-function mutations in the Kir6.1 subunit of the KATP channel. J Gen Physiol 149: 75-84.
Rodríguez-Menchaca, A.A., R.A. Navarro-Polanco, T. Ferrer-Villada, J. Rupp, F.B. Sachse, M. Tristani-Firouzi, and J.A. Sánchez-Chapula. (2008). The molecular basis of chloroquine block of the inward rectifier Kir2.1 channel. Proc. Natl. Acad. Sci. U.S.A. 105: 1364-1368.
Rodríguez-Menchaca, A.A., I.A. Aréchiga-Figueroa, and J.A. Sánchez-Chapula. (2016). The molecular basis of chloroethylclonidine block of inward rectifier (Kir2.1 and Kir4.1) K+ channels. Pharmacol Rep 68: 383-389.
Rosenhouse-Dantsker, A. (2018). Cholesterol-Binding Sites in GIRK Channels: The Devil is in the Details. Lipid Insights 11: 1178635317754071.
Rosenhouse-Dantsker, A. (2019). Cholesterol Binding Sites in Inwardly Rectifying Potassium Channels. Adv Exp Med Biol 1135: 119-138.
Rufino, A.T., S.C. Rosa, F. Judas, A. Mobasheri, M.C. Lopes, and A.F. Mendes. (2013). Expression and function of K(ATP) channels in normal and osteoarthritic human chondrocytes: Possible role in glucose sensing. J. Cell. Biochem. 114: 1879-1889.
Ruknudin, A., D.H. Schulze, S.K. Sullivan, W.J. Lederer, and P.A. Welling. (1998). Novel subunit composition of a renal epithelial KATP channel. J. Biol. Chem. 273: 14165-14171.
Sackin, H., M. Nanazashvili, L.G. Palmer, M. Krambis, and D.E. Walters. (2005). Structural locus of the pH gate in the Kir1.1 inward rectifier channel. Biophys. J. 88: 2597-2606.
Saito, T., T. Sato, T. Miki, S. Seino, and H. Nakaya. (2005). Role of ATP-sensitive K+ channels in electrophysiological alterations during myocardial ischemia: a study using Kir6.2-null mice. Am. J. Physiol. Heart Circ Physiol 288: H352-357.
Salkoff, L. and T. Jegla. (1995). Surfing the DNA databases for K+ channels nets yet more diversity. Neuron 15: 489-492.
Samper, N., L. Hardardottir, D.M. Depierreux, S.C. Song, A. Nakazawa, I. Gando, T.Y. Nakamura, A.M. Sharkey, C.R. Nowosad, S. Feske, F. Colucci, and W.A. Coetzee. (2024). Kir6.1, a component of an ATP-sensitive potassium channel, regulates natural killer cell development. Front Immunol 15: 1490250.
Seino, S. (1999). ATP-sensitive potassium channels: a model of heteromultimeric potassium channel-receptor assemblies. Annu. Rev. Physiol. 61: 337-362.
Sendino Garví, E., G.J.J. van Slobbe, E.A. Zaal, J.H.F. de Baaij, J.G. Hoenderop, R. Masereeuw, M.J. Janssen, and A.M. van Genderen. (2024). KCNJ16-depleted kidney organoids recapitulate tubulopathy and lipid recovery upon statins treatment. Stem Cell Res Ther 15: 268.
Shibata, M., E. Ishizaki, T. Zhang, M. Fukumoto, A. Barajas-Espinosa, T. Li, and D.G. Puro. (2018). Purinergic Vasotoxicity: Role of the Pore/Oxidant/K Channel/Ca Pathway in P2X-Induced Cell Death in Retinal Capillaries. Vision (Basel) 2:.
Shin, H.G. and Z. Lu. (2005). Mechanism of the voltage sensitivity of IRK1 inward-rectifier K+ channel block by the polyamine spermine. J Gen Physiol 125: 413-426.
Shuck, M.E., J.H. Bock, C.W. Benjamin, T.D. Tsai, K.S. Lee, J.L. Slightom, and M.J. Bienkowski. (1994). Cloning and characterization of multiple forms of the human kidney ROM-K potassium channel. J. Biol. Chem. 269: 24261-24270.
Sun, W., T. Li, H. Ma, S. Lin, M. Xie, Y. Luo, R. Tian, and S. Tang. (2019). The effect of K+ channel opener pinacidil on the transmembrane potassi channel protein kir4.1 of retinal müller cells in vitro and diabetic rats. Panminerva Med. [Epub: Ahead of Print]
Sung, M.W., C.M. Driggers, B. Mostofian, J.D. Russo, B.L. Patton, D.M. Zuckerman, and S.L. Shyng. (2022). Ligand-mediated Structural Dynamics of a Mammalian Pancreatic K Channel. J. Mol. Biol. 434: 167789.
Suzuki, M., D. Koyama, S. Hidema, S. Misaka, I. Wada, Y. Maejima, and K. Shimomura. (2025). Prediction of possible new drug binding site for ATP-sensitive potassium channel inhibition: bupropion''s modulation of hippocampal CA1 neuron excitability. Neuroreport 36: 754-759.
Suzuki, Y., M. Itakura, M. Kashiwagi, N. Nakamura, T. Matsuki, H. Sakuta, N. Naito, K. Takano, T. Fujita, and S. Hirose. (1999). Identification by differential display of a hypertonicity-inducible inward rectifier potassium channel highly expressed in chloride cells. J. Biol. Chem. 274: 11376-11382.
Tammaro, P. and F.M. Ashcroft. (2007). A mutation in the ATP-binding site of the Kir6.2 subunit of the KATP channel alters coupling with the SUR2A subunit. J. Physiol. 584: 743-753.
Tanemoto, M., T. Abe, S. Uchida, and K. Kawahara. (2014). Mislocalization of K+ channels causes the renal salt wasting in EAST/SeSAME syndrome. FEBS Lett. 588: 899-905.
Tao, X., J.L. Avalos, J. Chen, and R. MacKinnon. (2009). Crystal structure of the eukaryotic strong inward-rectifier K+ channel Kir2.2 at 3.1 Å resolution. Science 326: 1668-1674.
Toms, M., A.M. Dubis, W.S. Lim, A.R. Webster, M.B. Gorin, and M. Moosajee. (2019). Missense variants in the conserved transmembrane M2 protein domain of KCNJ13 associated with retinovascular changes in humans and zebrafish. Exp Eye Res 189: 107852.
Töpert, C., F. Döring, E. Wischmeyer, C. Karschin, J. Brockhaus, K. Ballanyi, C. Derst, and A. Karschin. (1998). Kir2.4: a novel K+ inward rectifier channel associated with motoneurons of cranial nerve nuclei. J. Neurosci. 18: 4096-4105.
Tselnicker, I. and N. Dascal. (2010). Further characterization of regulation of Ca(V)2.2 by stargazin. Channels (Austin) 4: 351-354.
Usher, S.G., F.M. Ashcroft, and M.C. Puljung. (2021). Measuring Nucleotide Binding to Intact, Functional Membrane Proteins in Real Time. J Vis Exp.
Vera, E., I. Cornejo, J. Burgos, M.I. Niemeyer, F.V. Sepúlveda, and L.P. Cid. (2019). A novel Kir7.1 splice variant expressed in various mouse tissues shares organisational and functional properties with human leber amaurosis-causing mutations of this K channel. Biochem. Biophys. Res. Commun. [Epub: Ahead of Print]
Wang S., Makhina EN., Masia R., Hyrc KL., Formanack ML. and Nichols CG. (2013). Domain organization of the ATP-sensitive potassium channel complex examined by fluorescence resonance energy transfer. J Biol Chem. 288(6):4378-88.
Weng, J., A. Wang, D. Zhang, C. Liao, and G. Li. (2021). A double bilayer to study the nonequilibrium environmental response of GIRK2 in complex states. Phys Chem Chem Phys 23: 15784-15795.
Wu, X.Y. and X.Y. Yu. (2019). Overexpression of KCNJ4 correlates with cancer progression and unfavorable prognosis in lung adenocarcinoma. J Biochem Mol Toxicol 33: e22270.
Xie, L.H., S.A. John, B. Ribalet, and J.N. Weiss. (2005). Long polyamines act as cofactors in PIP2 activation of inward rectifier potassium (Kir2.1) channels. J Gen Physiol 126: 541-549.
Yan, F.F., Y.W. Lin, C. MacMullen, A. Ganguly, C.A. Stanley, and S.L. Shyng. (2007). Congenital hyperinsulinism associated ABCC8 mutations that cause defective trafficking of ATP-sensitive K+ channels: identification and rescue. Diabetes 56: 2339-2348.
Yang, Y., W. Shi, X. Chen, N. Cui, A.S. Konduru, Y. Shi, T.C. Trower, S. Zhang, and C. Jiang. (2011). Molecular basis and structural insight of vascular K(ATP) channel gating by S-glutathionylation. J. Biol. Chem. 286: 9298-9307.
Yekefallah, M., C.A. Rasberry, E.J. van Aalst, H.P. Browning, R. Amani, D.B. Versteeg, and B.J. Wylie. (2022). Mutational Insight into Allosteric Regulation of Kir Channel Activity. ACS Omega 7: 43621-43634.
Yokogawa, M., M. Osawa, K. Takeuchi, Y. Mase, and I. Shimada. (2011). NMR analyses of the Gbetagamma binding and conformational rearrangements of the cytoplasmic pore of G protein-activated inwardly rectifying potassium channel 1 (GIRK1). J. Biol. Chem. 286: 2215-2223.
Zangerl-Plessl, E.M., M. Qile, M. Bloothooft, A. Stary-Weinzinger, and M.A.G. van der Heyden. (2019). Disease Associated Mutations in K Proteins Linked to Aberrant Inward Rectifier Channel Trafficking. Biomolecules 9:.
Zeng, W.-Z., X.-J. Li, D.W. Hilgemann, and C.-L. Huang. (2003). Protein kinase C inhibits ROMK1 channel activity via a phosphatidylinositol 4,5-bisphosphate-dependent mechanism. J. Biol. Chem. 278: 16852-16856.
Zhang, B., Y. Jin, L. Zhang, H. Wang, and X. Wang. (2022). Pentamidine Ninety Years on: the Development and Applications of Pentamidine and its Analogs. Curr. Med. Chem. [Epub: Ahead of Print]
Zhang, C., T. Miki, T. Shibasaki, M. Yokokura, A. Saraya, and S. Seino. (2005). Identification and characterization of a novel member of the ATP-sensitive K+ channel subunit family, Kir6.3, in zebrafish. Physiol Genomics. 24: 290-297.
Zhang, W., P. Das, S. Kelangi, and M. Bei. (2020). Potassium channels as potential drug targets for limb wound repair and regeneration. Precis Clin Med 3: 22-33.
Zhao, Z., G. Liu, H. Zhang, P. Ruan, J. Ge, and Q. Liu. (2021). BIRC5, GAJ5, and lncRNA NPHP3-AS1 Are Correlated with the Development of Atrial Fibrillation-Valvular Heart Disease. Int Heart J 62: 153-161.
Zhou, Q., E.B. Pratt, and S.L. Shyng. (2013). Engineered Kir6.2 mutations that correct the trafficking defect of K(ATP) channels caused by specific SUR1 mutations. Channels (Austin) 7: 313-317.
Zhou, Y., Z. Li, C. Chi, C. Li, M. Yang, and B. Liu. (2023). Identification of Hub Genes and Potential Molecular Pathogenesis in Substantia Nigra in Parkinson''s Disease via Bioinformatics Analysis. Parkinsons Dis 2023: 6755569.
Zi, Y., Z. Zhang, K. Zhao, X. Yang, L. Zhu, T. Yin, C. Chen, K. Wen, X. Li, H. Zhang, and X. Liu. (2024). Genome-wide identification of kiwifruit K channel Shaker family members and their response to low-K stress. BMC Plant Biol 24: 833.